MI catabolic pathway and functional activities of the B
Genetic Modification of Bacillus subtilis for Production of d-chiro-Inositol, an Investigational Drug Candidate for Treatment of Type 2 Diabetes and Polycystic Ovary Syndrome. Ken-ichi Yoshida, et al. Appl Environ Microbiol. 2006 Feb;72(2):1310-1315. PMC1392952, F1

MI catabolic pathway and functional activities of the B. subtilis iol genes. On the assumption that the pathway in B. subtilis is similar to that in A. aerogenes (), B. subtilis iol genes proven and deduced (underlined and in parentheses, respectively) to encode the enzymes involved in the various reaction steps are shown (, , ), including the additional pathway involving IolI in the degradation of DCI. Compounds: 1, MI; 2, DCI (carbon numbering is indicated); 3, 2KMI; 4, 1KDCI; 5, 3d-(3,5/4)-trihydroxycyclohexane-1,2-dione; 6, 2-deoxy-5-keto-d-gluconic acid; 7, 2-deoxy-5-keto-d-gluconic acid 6-phosphate; 8, dihydroxyacetone phosphate; 9, malonic semialdehyde; 10, acetyl-coenzyme A.
